ELMO domain containing
Organism: Homo sapiens
Source: HGNC, mainclass

Members (3):
1. ELMOD1, ELMOD2, ELMOD3